Candidate Homo sapiens genes, from OCR of the figure and alias matching: HIF1A, WNT9B, SHH, IHH, WNT2, LRP6, LRP5, CTNNB1, APC, VHL, GSKIP, SUFU, GLI3, GLI2, ARNT, CCND1, GLUL, P4HA2, NANOG, SOX2, SOX9, BCL9, AHR, TWIST2

Caption: Summary of Wnt/β-catenin, Hedgehog and hypoxia inducible factor (HIF) pathways and their downstream mediators in the liver. (A) Active Wnt/β-catenin signalling. Wnt2 and Wnt9b secreted from central vein endothelial cell complex with LRP5/6 and FZD receptors. The β-catenin destruction complex is prevented from assembling allowing cytoplasmic accumulation of β-catenin which in turn permits β-catenin’s translocation to the nucleus. β-catenin then complexes with co-factors including CREB binding protein (CBP), TCF/LEF, B-cell lymphoma 9 (BCL-9) and pygopus protein (Pygo) to promote transcription of genes under β-catenin transcriptional control including c-Myc, CyclinD1, GS, aryl hydrocarbon receptor (AHR) and constitutive androstane receptor (CAR). (B) Active HIF1 signalling. Constitutively expressed HIF1α subunits avoid ubiquitin ligase, HIF prolyl hydroxylase (PHD) and VHL (von Hippel Lindau) facilitated proteasomal degradation when PHD is inactivated by low pO2. HIF1α subunits are then free to translocate to the nucleus where they dimerise with aryl hydrocarbon receptor nuclear translocator (ARNT) beta subunits to form HIF1 which is then able to bind to HIFresponse elements (HREs) and affect transcription of genes including vascular endothelial growth factor (VEGF), plasminogen activator inhibitor 1 (PAI1), P4HA2, HO1, erythropoietin, ceruloplasmin glucokinase and bone morphogenic protein (BMP). (C) Active Hh signalling. Hh ligands bind and inhibit their cognate receptor patched (PTCH). PTCH is no longer able to inhibit the G-protein coupled receptor smoothened (SMO), and SMO is phosphorylated by CKI and GPRK2 causing translocation from intracellular endosomes to the plasma membrane of primary cilia. Gli proteins (Gli1, Gli2, Gli3) can then escape association with suppressor of fused homolog (SUFU) and phosphorylation by GSK3β, protein kinase A (PKA), CKI and resulting in proteasomal degradation. It is then free to translocate to the nucleus to effect transcription of Hh target genes including VEGF, angiopoietin 1 and 2; Snail, Nanog, SOX2 and 9; Twist2, α-SMA and vimentin.
Paper: The Canonical Wnt Pathway as a Key Regulator in Liver Development, Differentiation and Homeostatic Renewal. Sebastian L. Wild, et al. Genes (Basel). 2020 Oct;11(10):1163. PMC7599793, Figure 1
Pathway figure: Summary of Wnt/Beta-catenin, Hedgehog and hypoxia inducible factor (HIF) pathways and their downstream mediators in the liver
